CDX2: pathway-derived functional interactions
Reactome functional interaction network. Organism: Homo sapiens.

- CDX2 is acted on by [expression control] CTBP2, NANOG, SUZ12, TCF12.
- CDX2 is functionally linked, without direction, to [same reaction] PAX6, TCF7L2.